Caption: The classical cAMP-signaling pathway, prevalent in dimorphic fungi, consists of a G-protein coupled receptor (GPCR), which is associated with a trimeric complex of the Gα, Gβ and Gγ proteins. (A) The GPCR responds to extracellular stimuli activating Gα, which exchanges GDP for GTP, and dissociates from the receptor and GβGγ complex. (B) The Gα-protein interacts with, and activates, adenylate cyclase (AC), which produces the signalling molecule cAMP. The Gβ protein can also interact with AC. Since the expression of Gβ is up-regulated during the morphological transition to the yeast form [], this excess of free Gβ could act to curtail the signalling process. cAMP binds to Protein Kinase A (PKA), which is composed of two regulatory subunits (Bcy1) and two catalytic subunits (Tpk2). cAMP binds to the Bcy1 subunits inducing their release from the Tpk2 subunits. (C) Our data indicates that the WD/β-propeller proteins Gβ and TupA bind to Tpk2: Gβ binds to the C-terminal, catalytic domain, of Tpk2, whilst TupA, a transcriptional co-regulator, binds to the N-terminal domain of Tpk2. (D) Tpk2 is targeted to the nucleus, where it can interact with and phosphorylate transcription factors (TF) that form a transcriptional complex with RNA polymerase (RNAP) (lefthand figure). This complex is responsible for the expression of genes necessary for the morphological change (e.g. filamentous growth). TupA is also targeted to the nucleus, but may do so in complex with Tpk2, where it interacts with its target transcription factors (righthand figure). By binding to Tpk2, TupA may define those TFs to be phosphorylated and/or facilitate their phosphorylation; and/or facilitate specific interactions with the target DNA or transcription complex. Whatever the mechanism, the effect of TupA is to act as a strong inducer of the morphological change (e.g. hyperfilamentous growth). (E) The interaction of Gβ with Tpk2 facilitates its trafficking to the nucleus and, presumably via binding to the catalytic C-terminal domain, can suppress its kinase activity and the resulting filamentous gowth (lefthand figure). Although our data indicates that Gβ inhibits the kinase activity of Tpk2, the possibility that it alters the specificity of Tpk2 for target transcription factors cannot be excluded. We hypothesis that the TupA/Tpk2/TF complex is regulated by binding of Gβ, which inhibits the kinase activity of Tpk2 and/or alters its specificity (righthand figure). Whilst the binding of TupA and Gβ to Tpk2 could be mutually exclusive, which would provide a mechanism for the inhibitory action of Gβ, it seems likely that the complex is held together via multiple interactions (e.g. with TupA binding to both Tpk2 and a common TF) and that Gβ inhibits or alters the specificity for gene expression of the transcriptional complex. The phosphorylation of the TF is shown to occur before the interaction with the RNAP on the DNA for clarity, but phosphorylation could occur after the interaction.
Paper: A Gβ protein and the TupA Co-Regulator Bind to Protein Kinase A Tpk2 to Act as Antagonistic Molecular Switches of Fungal Morphological Changes. Thamarai K. Janganan, et al. PLoS One. 2015;10(9):e0136866. PMC4559445, Fig 7
Pathway figure: GB protein and the TupA Co-Regulator Bind to Protein Kinase A Tpk2 to Act as Antagonistic Molecular Switches of Fungal Morphological Changes
